LINC00597
Organism: Homo sapiens
Identifier: Q9H2U6
Protein name: Putative uncharacterized protein encoded by LINC00597

Regulation collected from pathway and interaction resources:
1. FOXP3 (Forkhead box protein P3) regulates transcription of LINC00597 [HTRIdb; PMID 20554955]